Pathway: L-tryptophan degradation via kynurenine pathway
Organism: Eremothecium gossypii (strain ATCC 10895 / CBS 109.51 / FGSC 9923 / NRRL Y-1056) (Yeast) (Ashbya gossypii)

Class: Amino-acid degradation

Sub-pathway: L-kynurenine from L-tryptophan
Step 2 of 2: Kynurenine formamidase, gene BNA7 (ADR190W), UniProt Q759T3, EC 3.5.1.9
  N-formyl-L-kynurenine + H2O = L-kynurenine + formate + H(+) [RHEA:13009]
  Function: Catalyzes the hydrolysis of N-formyl-L-kynurenine to L-kynurenine, the second step in the kynurenine pathway of tryptophan degradation. Kynurenine may be further oxidized to nicotinic acid, NAD(H) and NADP(H). Required for elimination of toxic metabolites.
  Evidence for the pathway: by sequence model
